Reaction: (2Z,6E,10E)-geranylgeranyl diphosphate (MNXM1102546) + 7 isopentenyl diphosphate (MNXM83) = 7 diphosphate (MNXM11) + di-trans,octa-cis-undecaprenyl diphosphate (MNXM1364683)
Mass and charge balanced.
Compounds:
- (2Z,6E,10E)-geranylgeranyl diphosphate (MNXM1102546; chebi:62639), C20H33O7P2, charge -3, SMILES CC(C)=CCC/C(C)=C/CC/C(C)=C/CC/C(C)=C\COP(=O)([O-])OP(=O)([O-])[O-]
- isopentenyl diphosphate (MNXM83; chebi:128769), C5H9O7P2, charge -3, SMILES C=C(C)CCOP(=O)([O-])OP(=O)([O-])[O-]
- diphosphate (MNXM11; chebi:33019), HO7P2, charge -3, SMILES [H]OP(=O)([O-])OP(=O)([O-])[O-]
- di-trans,octa-cis-undecaprenyl diphosphate (MNXM1364683; chebi:58405), C55H89O7P2, charge -3, SMILES CC(C)=CCC/C(C)=C/CC/C(C)=C/CC/C(C)=C\CC/C(C)=C\CC/C(C)=C\CC/C(C)=C\CC/C(C)=C\CC/C(C)=C\CC/C(C)=C\CC/C(C)=C\COP(=O)([O-])OP(=O)([O-])[O-]

The same reaction in each source database:
- ModelSEED: 7 Isopentenyldiphosphate + trans,trans,cis-Geranylgeranyl diphosphate = 7 PPi + 7 H+ + Bactoprenyl diphosphate

Names: (2E,6E)-farnesyl-diphosphate:isopentenyl-diphosphate cistransferase (adding 8 isopentenyl units); R06447; UPP synthetase; Undecaprenyl diphosphate synthase; Undecaprenyldiphosphatesynthase; bactoprenyl-diphosphate synthase; decaprenyl transferase; dehydrodolichyl diphosphate synthase / DEDOL-PP synthase (DPS); di-trans,poly-cis-Decaprenyl-diphosphate:isopentenyl-diphosphate; di-trans,poly-cis-Decaprenyl-diphosphate:isopentenyl-diphosphate undecaprenylcistransferase; di-trans,poly-cis-decaprenylcistransferase; di-trans,poly-cis-undecaprenyl-diphosphate synthase; ditrans,polycis-undecaprenyl-diphosphate synthase [(2E,6E)-farnesyl-diphosphate specific]; synthetase; undecaprenyl diphosphate synthetase; undecaprenyl pyrophosphate; undecaprenyl pyrophosphate synthetase; undecaprenyl-diphosphate synthase; undecaprenylcistransferase; R_R06447_c; rxn898_p
EC numbers: 2.5.1.31 (ditrans,polycis-undecaprenyl-diphosphate synthase [(2E,6E)-farnesyl-diphosphate specific])
Source identifiers: ModelSEED rxn04308, ModelSEED rxn31309, ModelSEED rxn32376
MetaNetX MNXR195401
